Map: NLR signaling (viruses and bacteria)
KEGG network variation map nt06139, Homo sapiens
Category: 

[Members]
  NOD-NFKB signaling pathway (N00940): (NOD1,NOD2) -> RIPK2 -> IKK -> NFKBIA -> NFKB
  Shigella IpaH9.8 to NOD-NFKB signaling pathway (N00941): (IpaH9.8+TNIP1) -| IKBKG
  Salmonella SopE/E2 to NOD-NFKB signaling pathway (N01112): SopE/E2 -> CDC42 -> NOD1 -> RIPK2 -> IKK -> NFKBIA -> NFKB
  NLRP3 inflammasome signaling pathway (N00742): (NLRP3+PYCARD) -> CASP1 -> (IL1B,IL18,IL33)
  IAV NS1 to NLRP3 inflammasome signaling pathway (N00743): NS1 -| (NLRP3+PYCARD)
  Yersinia YopK to NLRP3 Inflammasome signaling pathway (N00864): YopK -| (NLRP3+PYCARD)
  Escherichia NleA to NLRP3 inflammasome signaling pathway (N00933): NleA -| (NLRP3+PYCARD)
  Shigella IpaH7.8 to NLRP3 Inflammasome signaling pathway (N00948): IpaH7.8 -| GLMN -| (NLRP3+PYCARD) -> CASP1 -> IL1B
  Salmonella SopE to Inflammasome signaling pathway (N01127): SopE -> RAC1 -> CASP1 -> (IL1B,IL18)
  Salmonella SipB to Inflammasome signaling pathway (N01126): SipB -> CASP1 -> (IL1B,IL18)
  Yersinia YopM to NLRP3 Inflammasome signaling pathway (N00863): YopM -| CASP1
  NLRC4 inflammasome signaling pathway (N00867): (NLRC4+PYCARD) -> CASP1 -> (IL1B,IL18)
  Yersinia YopK to NLRC4 Inflammasome signaling pathway (N00865): YopK -| (NLRC4+PYCARD)
  Shigella IpaB to NLRC4 Inflammasome signaling pathway (N00949): IpaB -> K+ -> (NLRC4+PYCARD) -> CASP1 -> IL1B
  Pyrin inflammasome signaling pathway (N00868): (MEFV+PYCARD) -> CASP1 -> (IL1B,IL18)
  Yersinia YopM to Pyrin Inflammasome signaling pathway (N00866): YopM -> (PKN1,PKN2) -| (MEFV+PYCARD)
  Non-canonical inflammasome signaling pathway (N00934): LPS -> CASP4/5 -> (NLRP3+PYCARD+CASP1) -> (IL1B,IL18)
  Escherichia NleF to non-canonical inflammasome signaling pathway (N00935): NleF -| CASP4
